# Beta type-B retroviral polymerase
Organism: Homo sapiens
Source: UniProt family, family

Members (11):
1. 113, ERVK-10, ERVK-11, ERVK-18, ERVK-19, ERVK-25, ERVK-6, ERVK-7, ERVK-8, ERVK-9, HERVK